# WAS protein family, member 2
KEGG ortholog K05748
Symbol: WASF2

[Pathways]
* Adherens junction (map04520)
* Fc gamma R-mediated phagocytosis (map04666)
* Regulation of actin cytoskeleton (map04810)
* Bacterial invasion of epithelial cells (map05100)
* Pathogenic Escherichia coli infection (map05130)
* Shigellosis (map05131)
* Yersinia infection (map05135)
* Choline metabolism in cancer (map05231)

[Functional classification]
* KEGG Orthology (KO) > Brite Hierarchies > Protein families: signaling and cellular processes > Cytoskeleton proteins
* Cytoskeleton proteins > Eukaryotic cytoskeleton proteins > Actin filaments / Microfilaments > Actin-binding proteins > WASP / WAVE

[Genes in model organisms]
* Homo sapiens (human): WASF2
* Mus musculus (house mouse): Wasf2
* Rattus norvegicus (rat): Wasf2
* Danio rerio (zebrafish): wasf2

[References]
* Chereau D et al. Actin-bound structures of Wiskott-Aldrich syndrome protein (WASP)-homology domain 2 and the implications for filament assembly. Proc Natl Acad Sci U S A 102:16644-9 (2005) doi:10.1073/pnas.0507021102
